MNXR199688: triacylglycerol lipase

Reaction: bis(2-ethylhexyl) adipate + 2 H2O = 2 H(+) + hexanedioate + 2 2-ethylhexan-1-ol
Mass and charge balanced.
EC numbers: 3.1.1.3 (triacylglycerol lipase)

The same reaction in each source database:
- MetaCyc RXN-22976: bis(2-ethylhexyl) adipate + 2 H2O <=> adipate + 2 2-ethylhexan-1-ol + 2 H+
